L-histidine degradation into L-glutamate in Burkholderia multivorans (strain ATCC 17616 / 249)

Class: Amino-acid degradation

Sub-pathway: N-formimidoyl-L-glutamate from L-histidine
Step 1 of 3: Histidine ammonia-lyase, gene hutH (Bmul_1098), UniProt A9AGP7, EC 4.3.1.3
  L-histidine = trans-urocanate + NH4(+) [RHEA:21232]
  Location: Cytoplasm
  Evidence for the pathway: by sequence model
Step 3 of 3: Imidazolonepropionase, gene hutI (Bmul_1102), UniProt A9AGQ1, EC 3.5.2.7
  4-imidazolone-5-propanoate + H2O = N-formimidoyl-L-glutamate [RHEA:23660]
  Cofactors: Zn(2+), Fe(3+)
  Location: Cytoplasm
  Function: Catalyzes the hydrolytic cleavage of the carbon-nitrogen bond in imidazolone-5-propanoate to yield N-formimidoyl-L-glutamate. It is the third step in the universal histidine degradation pathway.
  Evidence for the pathway: by sequence model
